CIR1 (SGD:S000003439)
Organism: Saccharomyces cerevisiae S288C
Type: Gene Ontology causal activity model

Annotated activities:
- CIR1 has no recorded biological process [GO_REF:0000015]
- CIR1 has no recorded molecular function [GO_REF:0000015]
Other statements:
- CIR1 (located in mitochondrion) [PMID 14576278]